MNXR191400: coenzyme F420:ferredoxin oxidoreductase

Reaction: coenzyme gamma-F420-2 + 2 a reduced ferredoxin [iron-sulfur] cluster + 2 H(+) = 1,5-dihydrocoenzyme F420 + 2 an oxidized ferredoxin [iron-sulfur] cluster
Mass and charge balanced.
EC numbers: 1.5.7.2 (coenzyme F420 oxidoreductase (ferredoxin))

The same reaction in each source database:
- KEGG R10603 (coenzyme F420:ferredoxin oxidoreductase): Reduced coenzyme F420 + 2 Oxidized ferredoxin <=> Coenzyme F420 + 2 Reduced ferredoxin + 2 H+
